Organism: Homo sapiens
Source: UniProt family, family

Members (20):
- CDC42, RAC1, RAC2, RAC3, RHOA, RHOB, RHOBTB1, RHOBTB2, RHOC, RHOD, RHOF, RHOG, RHOH, RHOJ, RHOQ, RHOU, RHOV, RND1, RND2, RND3

Category: Small GTPase superfamily, Rho